EC 4.1.1.50: adenosylmethionine decarboxylase (BRENDA) (part 1 of 5)
Reaction: S-adenosyl-L-methionine = S-adenosyl 3-(methylsulfanyl)propylamine + CO2
Class: Lyases > Carbon-carbon lyases > Carboxy-lyases
Synonyms: S-Adenosylmethionine decarboxylase, S-Adenosyl-L-methionine decarboxylase, AMDC, SAM decarboxylase, SAMDC, AdoMetDC, SvPEPC, PfAdoMetDC, BjSAMDC1, S-adenosylmethionine decarboxylase 1, BjSAMDC2, S-adenosylmethionine decarboxylase 2, BjSAMDC3, S-adenosylmethionine decarboxylase 3, BjSAMDC4, S-adenosylmethionine decarboxylase 4, SAM-DC, MdSAMDC1, MdSAMDC2, OsSAMDC, Bud2, AdoMetDC/ODC, AdoMet decarboxylase, Ado-MetDC, S-adenosyl-methionine-decarboxylase, S-adenosyl methionine decarboxylase, S-adenosylmethionine decarboxy-lase/ornithine decarboxylase, protein SSO0585, BlsE, Tb927.6.4410
BRENDA pathways: lysine metabolism; methionine metabolism
KEGG pathways: Arginine and proline metabolism; Biosynthesis of secondary metabolites; Cysteine and methionine metabolism; Lysine degradation; Microbial metabolism in diverse environments; Tropane, piperidine and pyridine alkaloid biosynthesis
MetaCyc pathways: L-lysine degradation I; L-lysine degradation X; aminopropylcadaverine biosynthesis; bisucaberin biosynthesis; cadaverine biosynthesis; desferrioxamine B biosynthesis; desferrioxamine E biosynthesis; lupanine biosynthesis; spermidine biosynthesis I; spermidine biosynthesis III; spermine biosynthesis

Anton, D.L.; Kutny, R. Mechanism of substrate inactivation of Escherichia coli S-adenosylmethionine decarboxylase (1987), Biochemistry, 26, 6444-6447.
Organisms: Escherichia coli
Substrates and products: S-adenosyl-L-methionine -> (5-deoxy-5-adenosyl)(3-aminopropyl)methylsulfonium salt + CO2
Activators (+): pyruvate (contains pyruvate)
Inhibitors (-): S-adenosyl-L-methionine (substrate inactivation results in the conversion of the pyruvoyl group to an alanyl residue. The mechanism of inactivation involves the transamination of the nascent product to the pyruvoyl group, followed by the elimination of methylthioadenosine and the generation of a 2-propenal equivalent which can undergo a Michael addition to the enzyme)

Paulin, L.; Brander, E.; Pösö, H. Ornithine decarboxylase, S-adenosyl-L-methionine decarboxylase and arginine decarboxylase from Mycobacterium bovis (BCG) (1987), Experientia, 43, 174-176.
Organisms: Mycobacterium tuberculosis variant bovis
Substrates and products: S-adenosyl-L-methionine -> (5-deoxy-5-adenosyl)(3-aminopropyl)methylsulfonium salt + CO2
Metals and ions: no requirement for Mg2+
Inhibitors (-): Berenil (13% inhibition at 1 mM); Ca2+; Co2+ (weak); ethambutol (14% inhibition at 1 mM); methylglyoxal bis(guanylhydrazone) (13% inhibition at 10 mM, 58% inhibition at 10 mM); Mg2+; Mn2+; S-(5'-Deoxy-5'-adenosyl)methylthioethylhydroxylamine (69% inhibition at 0.5 mM); Zn2+

Anton, D.L.; Kutny, R. Escherichia coli S-adenosylmethionine decarboxylase. Subunit structure, reductive amination, and NH2-terminal sequences (1987), J. Biol. Chem., 262, 2817-2822.
Organisms: Escherichia coli, Escherichia coli HT527
Substrates and products: S-adenosyl-L-methionine -> (5-deoxy-5-adenosyl)(3-aminopropyl)methylsulfonium salt + CO2 [Escherichia coli, Escherichia coli HT527]
Activators (+): pyruvate (cofactor) [Escherichia coli]; pyruvate (contains 1 pyruvoyl residue for each alphabeta pair) [Escherichia coli]
Subunits: octamer (4 * 19000, alpha, + 4 * 14000, beta, (alphabeta)4 structure, SDS-PAGE) [Escherichia coli]
Molecular weight: 14000 Da (4 * 19000, alpha, + 4 * 14000, beta, (alphabeta)4 structure, SDS-PAGE) [Escherichia coli]; 19000 Da (4 * 19000, alpha, + 4 * 14000, beta, (alphabeta)4 structure, SDS-PAGE) [Escherichia coli]; 136000 Da (gel filtration) [Escherichia coli]

Paulin, L. The effects of 1-aminooxy-3-aminopropane and S-(5'-deoxy-5'-adenosyl)methylthioethylhydroxylamine on ornithine decarboxylase and S-adenosyl-L-methionine decarboxylase from Escherichia coli (1986), FEBS Lett., 202, 323-326.
Organisms: Escherichia coli
Substrates and products: S-adenosyl-L-methionine -> (5-deoxy-5-adenosyl)(3-aminopropyl)methylsulfonium salt + CO2
Inhibitors (-): no inhibition by 1-aminooxy-3-aminopropane; S-(5'-Deoxy-5'-adenosyl)methylthioethylhydroxylamine (irreversible)

Bitonti, A.J.; Dumont, J.A.; McCann, P.P. Characterization of Trypanosoma brucei brucei S-adenosyl-L-methionine decarboxylase and its inhibition by berenil, pentamidine and methylglyoxal bis(guanylhydrazone) (1986), Biochem. J., 237, 685-689.
Organisms: Trypanosoma brucei
Protein: brucei
Substrates and products: S-adenosyl-L-methionine -> (5-deoxy-5-adenosyl)(3-aminopropyl)methylsulfonium salt + CO2
Activators (+): putrescine (weak stimulation, relatively insensitive to activation as compared with the mammalian enzyme)
Inhibitors (-): Berenil (irreversible); methylglyoxal bis(guanylhydrazone) (irreversible); Pentamidine (irreversible)
KM: 0.03 mM for S-adenosyl-L-methionine

Jไnne, J.; Alhonen-Hongisto, L.; Nikula, P.; Elo, H. S-Adenosylmethionine decarboxylase as target of chemotherapy (1985), Adv. Enzyme Regul., 24, 125-139.
Organisms: Mus musculus
Substrates and products: S-adenosyl-L-methionine -> (5-deoxy-5-adenosyl)(3-aminopropyl)methylsulfonium salt + CO2
Inhibitors (-): Glyoxal bis(guanylhydrazone); methylglyoxal bis(guanylhydrazone)
Source tissue: Ehrlich ascites carcinoma cell
Application: pharmacology (the enzyme is a target for cancer chemotherapy)

Yamanoha, B.; Cohen, S.S. S-Adenosylmethionine decarboxylase and spermidine synthase from Chineses cabbage (1985), Plant Physiol., 78, 784-790.
Organisms: Brassica rapa subsp. pekinensis
Substrates and products: S-adenosyl-L-methionine -> (5-deoxy-5-adenosyl)(3-aminopropyl)methylsulfonium salt + CO2
Metals and ions: Mg2+ (no stimulaton)
Activators (+): putrescine (no stimulation)
Inhibitors (-): (5-deoxy-5-adenosyl)(3-aminopropyl)methylsulfonium salt (competitive with respect to S-adenosylmethionine; i.e. decarboxylated S-adenosylmethionine); methylglyoxal bis(guanylhydrazone) (strong); putrescine; spermidine
KM: 0.038 mM for S-adenosyl-L-methionine
Localisation: protoplast (from leaves of growing healthy or virus-infected plants)
Source tissue: leaf (of growing healthy or virus-infected plants)
pH optimum: 7.3-7.4 (phosphate buffer)

Shirahata, A.; Christman, K.L.; Pegg, A.E. Quantitation of S-adenosylmethionine decarboxylase protein (1985), Biochemistry, 24, 4417-4423.
Organisms: Mus musculus, Rattus norvegicus
Substrates and products: S-adenosyl-L-methionine -> (5-deoxy-5-adenosyl)(3-aminopropyl)methylsulfonium salt + CO2 [Mus musculus, Rattus norvegicus]
Inhibitors (-): (5-deoxy-5-adenosyl)(3-aminopropyl)methylsulfonium salt (irreversible) [Rattus norvegicus]; NaCNBH3 (irreversible) [Rattus norvegicus]
Source tissue: embryonic fibroblast cell line (SV-3T3) [Rattus norvegicus]; liver [Mus musculus, Rattus norvegicus]; prostate gland [Rattus norvegicus]; psoas [Rattus norvegicus]
Subunits: x * 32000, SDS-PAGE [Rattus norvegicus]
Molecular weight: 32000 Da (x * 32000, SDS-PAGE) [Rattus norvegicus]

White Tabor, C.; Tabor, H. Methionine adenosyltransferase (S-adenosylmethionine synthetase) and S-adenosylmethionine decarboxylase (1984), Adv. Enzymol. Relat. Areas Mol. Biol., 56, 251-282.
Organisms: Bos taurus, Escherichia coli, Homo sapiens, Lytechinus pictus, Mus musculus, Rattus norvegicus, Saccharomyces cerevisiae
Protein: calf [Bos taurus]
Natural substrates and products: S-adenosyl-L-methionine -> ? (key enzyme in the biosynthetic pathway for spermidine and spermine) [Mus musculus, Escherichia coli, Homo sapiens, Rattus norvegicus, Saccharomyces cerevisiae, Bos taurus, Lytechinus pictus]; S-adenosyl-L-methionine -> ? (the enzyme protein turns over very rapidly in growing or differentiating tissues) [Mus musculus, Homo sapiens, Rattus norvegicus, Bos taurus]
Substrates and products: Adenosylethionine -> ? (poor substrate) [Escherichia coli]; S-adenosyl-L-methionine -> (5-deoxy-5-adenosyl)(3-aminopropyl)methylsulfonium salt + CO2 [Mus musculus, Escherichia coli, Homo sapiens, Rattus norvegicus, Saccharomyces cerevisiae, Bos taurus, Lytechinus pictus]
Metals and ions: Ca2+ (requires a divalent cation, Mg2+, Ca2+ or Mn2+) [Escherichia coli]; Mg2+ (requires a divalent cation, Mg2+, Ca2+ or Mn2+) [Escherichia coli]; Mn2+ (requires a divalent cation, Mg2+, Ca2+ or Mn2+) [Escherichia coli]; Mn2+ (affinity for Mn2+ is increased in presence of substrate) [Escherichia coli]; no requirement for a divalent metal ion [Rattus norvegicus, Saccharomyces cerevisiae]
Activators (+): 1,3-diaminopropane (stimulates) [Rattus norvegicus, Saccharomyces cerevisiae]; 1,3-diaminopropane (activates) [Saccharomyces cerevisiae]; cadaverine (activates) [Saccharomyces cerevisiae]; putrescine (required) [Saccharomyces cerevisiae]; putrescine (stimulation) [Mus musculus, Homo sapiens, Rattus norvegicus, Saccharomyces cerevisiae, Lytechinus pictus]; pyruvate [Homo sapiens]; pyruvate (each subunit contains one covalently linked pyruvate) [Escherichia coli, Rattus norvegicus, Saccharomyces cerevisiae]; spermidine [Saccharomyces cerevisiae, Lytechinus pictus]; spermidine (weak stimulation) [Rattus norvegicus]
Inhibitors (-): (5-deoxy-5-adenosyl)(3-aminopropyl)methylsulfonium salt [Escherichia coli, Rattus norvegicus, Saccharomyces cerevisiae]; 1,1'-[(Methylethanediylidene)dinitrilo] bis(3-aminoguanidine) [Rattus norvegicus]; Dimethylglyoxal bis(guanylhydrazone) [Rattus norvegicus]; ethylglyoxal bis(guanylhydrazone) [Rattus norvegicus]; methylglyoxal bis(guanylhydrazone) (competitive) [Escherichia coli]; methylglyoxal bis(guanylhydrazone) [Homo sapiens, Lytechinus pictus, Mus musculus, Saccharomyces cerevisiae]; methylglyoxal bis(guanylhydrazone) (reversible) [Rattus norvegicus]; NaBH4 [Escherichia coli, Saccharomyces cerevisiae]; NaCNBH3 (inactivation in presence of adenosylmethionine and Mg2+, no inactivation in absence of substrate and Mg2+) [Escherichia coli]; NaCNBH3 [Rattus norvegicus]; phenylhydrazine (strong) [Escherichia coli]
KM: 0.06 mM for S-adenosylmethionine [Escherichia coli]
Source tissue: egg [Lytechinus pictus]; liver [Mus musculus, Rattus norvegicus, Bos taurus]; lymphocyte [Bos taurus]; mammary gland [Mus musculus]; muscle [Rattus norvegicus]; prostate gland [Homo sapiens, Rattus norvegicus]
Subunits: dimer [Mus musculus, Rattus norvegicus]; dimer (2 * 41000, SDS-PAGE) [Saccharomyces cerevisiae]; hexamer (6 * 17000) [Escherichia coli]
Molecular weight: 17000 Da (6 * 17000) [Escherichia coli]; 41000 Da (2 * 41000, SDS-PAGE) [Saccharomyces cerevisiae]; 88000 Da (non-denaturing PAGE) [Saccharomyces cerevisiae]; 108000 Da [Escherichia coli]

Pegg, A.E. Inhibitors of S-adenosylmethionine decarboxylase (1983), Methods Enzymol., 94, 239-247.
Organisms: Rattus norvegicus
Substrates and products: S-adenosyl-L-methionine -> (5-deoxy-5-adenosyl)(3-aminopropyl)methylsulfonium salt + CO2
Inhibitors (-): (5-deoxy-5-adenosyl)(3-aminopropyl)methylsulfonium salt; 5'-dimethylthioadenosine sulfonium salt; Di-N'''-Methylglyoxal bis(guanylhydrazone); Di-N''-Methylglyoxal bis(guanylhydrazone); Dimethylglyoxal bis(guanylhydrazone); ethylglyoxal bis(guanylhydrazone); n-Butylglyoxal bis(guanylhydrazone); Pentane dialdehyde bis(guanylhydrazone); Propane dialdehyde bis(guanylhydrazone); S-Adenosyl-4-methylthiobutyric acid; S-Methyl-S-adenosyl-L-cysteine
Source tissue: liver; prostate gland; psoas

Pegg, A.E.; Pösö, H. S-Adenosylmethionine decarboxylase (rat liver) (1983), Methods Enzymol., 94, 234-239.
Organisms: Rattus norvegicus
Substrates and products: S-adenosyl-L-methionine -> (5-deoxy-5-adenosyl)(3-aminopropyl)methylsulfonium salt + CO2
Inhibitors (-): p-chloromercuribenzoate
KM: 0.05 mM for S-adenosyl-L-methionine (pH 7.5, in presence of 2.5 mM putrescine)
Specific activity: 0.63 µmol/min/mg
Source tissue: liver
Subunits: dimer (2 * 32500, SDS-PAGE)
Molecular weight: 32500 Da (2 * 32500, SDS-PAGE); 68000 Da (gel filtration)
Storage: 0-2°C, in presence of putrescine, stable for at least 6 weeks; 2°C, without putrescine, 80% loss of activity after 14 h

Cohn, M.S.; Tabor, C.W.; Tabor, H. S-Adenosylmethionine decarboxylase (Saccharomyces cerevisiae) (1983), Methods Enzymol., 94, 231-234.
Organisms: Saccharomyces cerevisiae
Substrates and products: S-adenosyl-L-methionine -> (5-deoxy-5-adenosyl)(3-aminopropyl)methylsulfonium salt + CO2
Metals and ions: Mg2+ (no requirement)
Activators (+): putrescine (required); pyruvate (each subunit contains one covalently linked pyruvate)
Inhibitors (-): methylglyoxal bis(guanylhydrazone); NaBH4
Specific activity: 0.106 µmol/min/mg
Subunits: dimer (2 * 41000, SDS-PAGE)
Molecular weight: 41000 Da (2 * 41000, SDS-PAGE); 88000 Da (non-denaturing PAGE)
Thermal stability: 37 °C (rapid loss of activity)
Storage: -70°C, rapid loss of activity; 2°C, stable for 3 months

Markham, G.D.; Tabor, C.W.; Tabor, H. S-Adenosylmethionine decarboxylase (Escherichia coli) (1983), Methods Enzymol., 94, 228-230.
Organisms: Escherichia coli
Substrates and products: S-adenosyl-L-methionine -> (5-deoxy-5-adenosyl)(3-aminopropyl)methylsulfonium salt + CO2
Metals and ions: Ca2+ (requires a divalent cation, Mg2+, Ca2+ or Mn2+); Mg2+ (requires a divalent cation, Mg2+, Ca2+ or Mn2+); Mn2+ (requires a divalent cation, Mg2+, Ca2+ or Mn2+)
Activators (+): pyruvate (each subunit contains one covalently linked pyruvate)
Inhibitors (-): (5-deoxy-5-adenosyl)(3-aminopropyl)methylsulfonium salt (competitive with respect to S-adenosylmethionine); methylglyoxal bis(guanylhydrazone); NaCNBH3 (inactivation in presence of adenosylmethionine and Mg2+, no inactivation in absence of substrate and Mg2+); phenylhydrazine
Specific activity: 0.88 µmol/min/mg
Subunits: hexamer (6 * 17000)
Molecular weight: 17000 Da (6 * 17000); 108000 Da

Pösö, H.; Pegg, A.E. Comparison of S-adenosylmethionine decarboxylase from rat liver and muscle (1982), Biochemistry, 21, 3116-3122.
Organisms: Rattus norvegicus
Substrates and products: S-adenosyl-L-methionine -> (5-deoxy-5-adenosyl)(3-aminopropyl)methylsulfonium salt + CO2
Activators (+): 1,3-diaminopropane (enzyme from psoas is stimulated more than enzyme from liver); putrescine (stimulation); putrescine (0.25 mM required for maximal activation)
Inhibitors (-): Dimethylglyoxal bis(guanylhydrazone); ethylglyoxal bis(guanylhydrazone); methylglyoxal bis(guanylhydrazone); n-Butylglyoxal bis(guanylhydrazone); Pentane dialdehyde bis(guanylhydrazone) (weak); Propane dialdehyde bis(guanylhydrazone) (weak)
KM: 0.05 mM for S-adenosyl-L-methionine (enzyme from liver); 0.1 mM for S-adenosyl-L-methionine (enzyme from psoas)
Source tissue: liver; muscle; psoas
Subunits: dimer (2 * 32500, SDS-PAGE)
Molecular weight: 32500 Da (2 * 32500, SDS-PAGE); 68000 Da (gel filtration)

Suzuki, Y.; Hirasawa, E. S-Adenosylmethionine decarboxylase of corn seedlings (1980), Plant Physiol., 66, 1091-1094.
Organisms: Zea mays
Natural substrates and products: S-adenosyl-L-methionine -> ? (EC 4.1.1.50 and EC 2.5.1.16 appear to function in sequence in animals and microorganisms in the synthesis of spermidine)
Substrates and products: S-adenosyl-L-methionine -> (5-deoxy-5-adenosyl)(3-aminopropyl)methylsulfonium salt + CO2
Inhibitors (-): 2,2'-Dihydroxy-6,6'-dinaphthyl disulfide; 5,5'-dithiobis(2-nitrobenzoate); methylglyoxal bis(guanylhydrazone); NEM; p-hydroxymercuribenzoate; p-Hydroxymercuriphenylsulfonate
KM: 0.005 mM for S-adenosyl-L-methionine
Source tissue: seedling (germination is accompanied by a rapid increase in enzyme activity and maximal activity occurs in 5-day-old seedlings)
Molecular weight: 25000 Da (gel filtration)
pH optimum: 8.6
pH range: 7.2-9.5 (pH 7.2: about 45% of maximal activity, pH 9.5: about 65% of maximal activity)
pH stability: 4 (5°C, 3 days, complete loss of activity); 7-8 (5°C, 3 days, stable); 9 (5°C, 3 days, complete loss of activity)

Sakai, T.; Hori, C.; Kano, K.; Oka, T. Purification and characterization of S-adenosyl-L-methionine decarboxylase from mouse mammary gland and liver (1979), Biochemistry, 18, 5541-5548.
Organisms: Mus musculus
Natural substrates and products: S-adenosyl-L-methionine -> ? (key enzyme in polyamine biosynthesis)
Substrates and products: S-adenosyl-L-methionine -> (5-deoxy-5-adenosyl)(3-aminopropyl)methylsulfonium salt + CO2
Activators (+): putrescine (stimulation)
Inhibitors (-): spermidine
KM: 0.02-0.11 mM for S-adenosyl-L-methionine
Specific activity: 0.102 µmol/min/mg
Source tissue: liver; mammary gland
Subunits: dimer (2 * 32000, SDS-PAGE)
Molecular weight: 32000 Da (2 * 32000, SDS-PAGE); 68000 Da (gel filtration); 74000 Da (sucrose density gradient centrifugation)
pH optimum: 7.6
Storage: 4°C, 10 mM Tris-HCl buffer, pH 7.6, in presence of 0.4 M NaCl and 0.01% deoxycholate, stable for at least 1 month

Pösö, H.; Sinervirta, R.; Jänne, J. S-Adenosylmethionine decarboxylase from baker's yeast (1975), Biochem. J., 151, 67-73.
Organisms: Saccharomyces cerevisiae
Substrates and products: S-adenosyl-L-methionine -> (5-deoxy-5-adenosyl)(3-aminopropyl)methylsulfonium salt + CO2
Activators (+): 1,3-diaminopropane (stimulates); 1,5-Diaminopentane (stimulates); cadaverine (activates); putrescine (stimulation); spermidine (stimulates); spermine (weak stimulation)
Inhibitors (-): (5-deoxy-5-adenosyl)(3-aminopropyl)methylsulfonium salt; 4-Bromo-3-hydroxybenzyloxyamine; Canaline (at high concentrations); Isonicotinic acid hydrazide (at high concentrations); methylglyoxal bis(guanylhydrazone) (strong); S-adenosyl-L-methionine (in presence of saturating concentrations of putrescine); S-methyladenosylhomocysteamine (strong)
KM: 0.09 mM for S-adenosylmethionine (in presence of putrescine); 0.5 mM for S-adenosylmethionine (in absence of putrescine)
Storage: -20°C, 20 mM Tris-HCl, 1 mM EDTA, pH 7.4, stable for up to 2 months

Pegg, A.E. Purification and rat liver S-adenosyl-L-methionine decarboxylase (1974), Biochem. J., 141, 581-583.
Organisms: Rattus norvegicus
Substrates and products: S-adenosyl-L-methionine -> (5-deoxy-5-adenosyl)(3-aminopropyl)methylsulfonium salt + CO2
Inhibitors (-): methylglyoxal bis(guanylhydrazone)
Specific activity: 0.166 µmol/min/mg
Source tissue: liver

Manen, C.A.; Russell, D.H. Comparative properties of rat liver and sea urchin eggs S-adenosyl-L-methionine decarboxylase (1974), Biochemistry, 13, 4729-4735.
Organisms: Lytechinus pictus, Rattus norvegicus
Substrates and products: S-adenosyl-L-methionine -> (5-deoxy-5-adenosyl)(3-aminopropyl)methylsulfonium salt + CO2 [Rattus norvegicus, Lytechinus pictus]
Activators (+): putrescine (stimulation) [Rattus norvegicus, Lytechinus pictus]; spermidine [Rattus norvegicus, Lytechinus pictus]
Inhibitors (-): 4-Bromo-3-hydroxybenzoyloxyamine dihydrogen phosphate (i.e. NSD-1055) [Lytechinus pictus]; Ca2+ (0.5 mM CaCl2) [Rattus norvegicus]; Cd2+ (0.5 mM CdCl2) [Rattus norvegicus]; Co2+ (0.5 mM CoCl2) [Rattus norvegicus]; EDTA (above 1 mM) [Lytechinus pictus]; FeCl2 (0.5 mM) [Rattus norvegicus]; iodoacetamide [Lytechinus pictus]; methylglyoxal bis(guanylhydrazone) [Lytechinus pictus, Rattus norvegicus]; MgCl2 (0.5 mM) [Rattus norvegicus]; MnCl2 (0.5 mM) [Rattus norvegicus]; NEM [Lytechinus pictus, Rattus norvegicus]; NH4Cl (0.5 mM) [Rattus norvegicus]; Zn2+ (0.5 mM) [Rattus norvegicus]
Source tissue: liver [Rattus norvegicus]
Molecular weight: 56000 Da (gel filtration) [Rattus norvegicus]
pH optimum: 7 (putrescine-stimulated enzyme) [Lytechinus pictus]; 7.5-8 (spermidine-stimulated enzyme) [Lytechinus pictus]

Feldman, M.J.; Levy, C.C.; Rusell, D.H. Purification and characterization of S-adenosyl-L-methionine decarboxylase from rat liver (1972), Biochemistry, 11, 671-677.
Organisms: Rattus norvegicus
Substrates and products: S-adenosyl-L-methionine -> (5-deoxy-5-adenosyl)(3-aminopropyl)methylsulfonium salt + CO2
Cofactors: pyridoxal 5'-phosphate (cofactor)
Metals and ions: no requirement for a divalent metal ion
Activators (+): putrescine (stimulation); spermidine (stimulates)
Inhibitors (-): Ca2+; Cd2+; NEM; p-chloromercuribenzoate; Zn2+
KM: 0.036 mM for S-adenosyl-L-methionine
Source tissue: liver; prostate gland (ventral); uterus
Molecular weight: 44000 Da (liver, gel filtration); 47000 Da (uterus, gel filtration); 52000 Da (liver, sucrose density gradient centrifugation); 52000 Da (prostate, gel filtration)
pH optimum: 7.2

Wickner, R.B.; Tabor, C.W.; Tabor, H. Adenosylmethionine decarboxylase (Escherichia coli W) (1971), Methods Enzymol., 17B, 647-651.
Organisms: Escherichia coli
Substrates and products: S-adenosyl-L-methionine -> (5-deoxy-5-adenosyl)(3-aminopropyl)methylsulfonium salt + CO2
Cofactors: pyridoxal 5'-phosphate (absent)
Metals and ions: Mg2+ (required)
Inhibitors (-): BH4-; CN-; hydroxylamine; phenylhydrazine; Semicarbazide
KM: 0.1 mM for S-adenosyl-L-methionine
Molecular weight: 115000 Da (meniscus depletion method)
Stability: rapid inactivation by low ionic strength or dialysis in the absence of EDTA

Tabor, C.W. Adenosylmethionine decarboxylase (1962), Methods Enzymol., 5, 756-760.
Organisms: Escherichia coli
Substrates and products: S-adenosyl-L-methionine -> (5-deoxy-5-adenosyl)(3-aminopropyl)methylsulfonium salt + CO2
Metals and ions: Ca2+ (Mg2+ required, Mn2+ or Ca2+ can partially replace); Mg2+ (required); Mn2+ (Mg2+ required, Mn2+ or Ca2+ can partially replace)
Inhibitors (-): 2,2'-dipyridyl; CN-; EDTA
pH optimum: 7.4
Storage: -20°C, stable for at least 2 months

Kameij, T.; Pegg, A.E. Effect of putrescine on the synthesis of S-adenosylmethionine decarboxylase (1987), Biochem. J., 243, 285-288.
Organisms: Rattus norvegicus
Substrates and products: S-adenosyl-L-methionine -> (5-deoxy-5-adenosyl)(3-aminopropyl)methylsulfonium salt + CO2
Activators (+): putrescine (stimulation); putrescine (accelarates the conversion of the proenzyme into the enzyme subunits)
Source tissue: prostate gland
Post-translational modification: proteolytic modification (protein of 37000 Da is converted into the enzyme subunit of MW 32000. Putrescine accelerates the conversion)

Nishimura, K.; Liisanantti, M.; Muta, Y.; Kashiwagi, K.; Shirahata, A.; Jänne, M.; Kankare, K.; Jänne, O.A.; Igarashi, K. Structure and activity of mouse S-adenosylmethionine decarboxylase gene promoters and properties of the encoded proteins (1998), Biochem. J., 332, 651-659.
Organisms: Mus musculus
Protein: Amd1 (P0DMN7)
Substrates and products: S-adenosyl-L-methionine -> (5-deoxy-5-adenosyl)(3-aminopropyl)methylsulfonium salt + CO2
Cloning: expression in Escherichia coli

Persson, K.; Aslund, L.; Grahn, B.; Hanke, J.; Heby, O. Trypanosoma cruzi has not lost its S-adenosylmethionine decarboxylase: characterization of the gene and the encoded enzyme (1998), Biochem. J., 333, 527-537.
Organisms: Trypanosoma cruzi
Substrates and products: S-adenosyl-L-methionine -> (5-deoxy-5-adenosyl)(3-aminopropyl)methylsulfonium salt + CO2
Activators (+): putrescine (stimulation)
Inhibitors (-): methylglyoxal bis(guanylhydrazone) (poor); spermidine (weak); spermine (strong)
KM: 0.21 mM for S-adenosyl-L-methionine
Post-translational modification: proteolytic modification (the recombinant protein undergoes autocatalytic cleavage, generating a 33000-34000 Da alpha-subunit and a 9000 Da beta-subunit)
Cloning: expression in Escherichia coli
Purification: recombinant enzyme

Da'dara, A.A.; Walter, R.D. Molecular and biochemical characterization of S-adenosylmethionine decarboxylase from free-living nematode Caenorhabditis elegans (1998), Biochem. J., 336, 545-550.
Organisms: Caenorhabditis elegans
Protein: smd-1 (O02655)
Substrates and products: S-adenosyl-L-methionine -> (5-deoxy-5-adenosyl)(3-aminopropyl)methylsulfonium salt + CO2
Post-translational modification: proteolytic modification (alpha-subunit, 32000 Da, and beta-subunit, 10000 Da, are derived from cleavage of the proenzyme. The mRNA has an unusually long 5'-untranslated region of 477 nucleotides. This region has a small open reading frame, which can encode a putative peptide of 17000 residues)
Subunits: tetramer (2 * 32000, alpha, + 2 * 10000, beta, SDS-PAGE)
Molecular weight: 10000 Da (2 * 32000, alpha, + 2 * 10000, beta, SDS-PAGE); 32000 Da (2 * 32000, alpha, + 2 * 10000, beta, SDS-PAGE)
Application: pharmacology (potentially important drug target for the chemotherapy of proliferative and parasitic diseases)

Manni, A.; Badger, B.; Grove, R.; Kunselman, S.; Demers, L. Isolation and characterization of human breast cancer cell overexpressing S-adenosylmethionine decarboxylase (1995), Cancer Lett., 95, 23-28.
Organisms: Homo sapiens
Substrates and products: S-adenosyl-L-methionine -> (5-deoxy-5-adenosyl)(3-aminopropyl)methylsulfonium salt + CO2
Source tissue: MCF-7 cell (transfected MCF-7)

Da'dara, A.A.; Mett, H.; Walter, R.D. MGBG analogues as potent inhibitors of S-adenosylmethionine decarboxylase of Onchocerca volvulus (1998), Mol. Biochem. Parasitol., 97, 13-19.
Organisms: Onchocerca volvulus
Natural substrates and products: S-adenosyl-L-methionine -> ? (key enzyme in polyamine biosynthesis)
Substrates and products: S-adenosyl-L-methionine -> (5-deoxy-5-adenosyl)(3-aminopropyl)methylsulfonium salt + CO2
Activators (+): putrescine (stimulation); putrescine (maximal stimulation at 1 mM)
Inhibitors (-): 4-Amidinoindan-1-(2'-amidino)hydrazone (i.e. CGP 48664); Berenil (reversible); Bis[[3-(aminoiminomethyl)phenyl]methylene]carbonimidic dihydrazide trihydrochloride (i.e. CGP 40215A); MDL 73811 (irreversibel); methylglyoxal bis(guanylhydrazone) (and analogues); inhibited by CGP 51467A, CGP 48009A, and CGP 62577A
pH optimum: 7.5
Cloning: expression in Escherichia coli
Application: pharmacology (potentially important target for chemotherapy of filiarial infection)

Shantz, L.M.; Stanley, B.A.; Secrist III, J.A.; Pegg, A.E. Purification of human S-adenosylmethionine decarboxylase expressed in Escherichia coli and use of this protein to investigate the mechanism of inhibition by the irreversible inhibitors, 5'-deoxy-5'-[(3-hydrazinopropyl)methylamino]adenosine and 5'-[[(Z)-4-amino-2-butenyl]methylamino]-5'-deoxyadenosine (1992), Biochemistry, 31, 6848-6855.
Organisms: Homo sapiens
Substrates and products: S-adenosyl-L-methionine -> (5-deoxy-5-adenosyl)(3-aminopropyl)methylsulfonium salt + CO2
Activators (+): pyruvate (cofactor)
Inhibitors (-): 5'-Deoxy-5'-[(3-hydrazinopropyl)methylamino]adenosine (irreversible); 5'-{[(Z)-4-Amino-2-butenyl]methylamino}-5'-deoxyadenosine (irreversible; the inhibitor leads to transamination of the pyruvate prosthetic group)
Specific activity: 1.992 µmol/min/mg
Cloning: expression in Escherichia coli
Purification: large-scale

Regenass, U.; Caravatti, G.; Mett, M.; Stanek, J.; Schneider, P.; Mueller, M.; Matter, A.; Vertino, P.; Porter, C.W. New S-adenosylmethionine decarboxylase inhibitors with potent antitumor activity (1992), Cancer Res., 52, 4712-4718.
Organisms: Homo sapiens, Mus musculus
Natural substrates and products: S-adenosyl-L-methionine -> ? (key enzyme in polyamine biosynthesis) [Mus musculus, Homo sapiens]
Substrates and products: S-adenosyl-L-methionine -> (5-deoxy-5-adenosyl)(3-aminopropyl)methylsulfonium salt + CO2 [Mus musculus, Homo sapiens]
Inhibitors (-): methylglyoxal bis(guanylhydrazone) [Homo sapiens, Mus musculus]; inhibitors with potent antitumor activity [Homo sapiens, Mus musculus]
Source tissue: L-1210 cell [Mus musculus]; urinary bladder cancer cell [Homo sapiens]

Regenass, U.; Mett, H.; Stanek, J.; Mueller, M.; Kramer, D.; Porter, C.W. CGP 48664, a new S-adenosylmethionine decarboxylase inhibitor with broad spectrum antiproliferative and antitumor activity (1994), Cancer Res., 54, 3210-3217.
Organisms: Homo sapiens, Mus musculus
Substrates and products: S-adenosyl-L-methionine -> (5-deoxy-5-adenosyl)(3-aminopropyl)methylsulfonium salt + CO2 [Mus musculus, Homo sapiens]
Inhibitors (-): 4-Amidinoindan-1-(2'-amidino)hydrazone (i.e. CGP 48664) [Mus musculus]; methylglyoxal bis(guanylhydrazone) [Homo sapiens, Mus musculus]
Source tissue: melanoma cell [Homo sapiens]

Yang, Y.G.; Cho, Y.D. Purification of S-adenosylmethionine decarboxylase from soybean (1991), Biochem. Biophys. Res. Commun., 181, 1181-1186.
Organisms: Glycine max
Substrates and products: S-adenosyl-L-methionine -> (5-deoxy-5-adenosyl)(3-aminopropyl)methylsulfonium salt + CO2
Cofactors: pyridoxal 5'-phosphate (no effect)
Metals and ions: Mg2+ (no effect)
Activators (+): pyruvate (essential for activity)
Inhibitors (-): agmatine; methylglyoxal bis(guanylhydrazone); NaBH4; phenylhydrazine; putrescine (weak); spermidine; spermine
Specific activity: 0.00126 µmol/min/mg
Localisation: cytosol
Source tissue: axis
Subunits: monomer (1 * 66000, SDS-PAGE)
Molecular weight: 66000 Da (gel filtration)
pH optimum: 7.5
Temperature optimum: 40 °C

Danzin, C.; Marchal, P.; Casara, P. Irreversible inhibition of rat S-adenosylmethionine decarboxylase by 5'-{[(Z)-4-amino-2-butenyl]methylamino}-5'deoxyadenosine (1990), Biochem. Pharmacol., 40, 1499-1503.
Organisms: Rattus norvegicus
Substrates and products: S-adenosyl-L-methionine -> (5-deoxy-5-adenosyl)(3-aminopropyl)methylsulfonium salt + CO2
Inhibitors (-): 5'-{[(Z)-4-Amino-2-butenyl]methylamino}-5'-deoxyadenosine (irreversible)

White, E.L.; Arnett, G.; Secrist III, J.A.; Shannon, W.M. Characterization of S-adenosylmethionine decarboxylase induced by human cytomegalovirus infection (1994), Virus Res., 31, 255-263.
Organisms: Homo sapiens
Natural substrates and products: S-adenosyl-L-methionine -> ? (key enzyme in polyamine biosynthesis)
Substrates and products: S-adenosyl-L-methionine -> (5-deoxy-5-adenosyl)(3-aminopropyl)methylsulfonium salt + CO2
Metals and ions: unaffected by divalent cations
Activators (+): putrescine (stimulation)
Inhibitors (-): 5'-Deoxy-5'-[(3-hydrazinopropyl)methylamino]adenosine; unaffected by divalent cations; NaCl (enzyme from infected cells is unaffected up to 0.8 M, 50% inhibition of the enzyme from uninfected cells at 0.45 M)
Ki: 0.45 mM for NaCl (inhibition of the enzyme from uninfected cells); 0.45 mM for NaCl (enzyme from infected cells is unaffected up to 0.8 M)
KM: 0.146 mM for S-adenosyl-L-methionine (enzyme from infected cells); 0.245 mM for S-adenosyl-L-methionine (enzyme from uninfected cells)
Source tissue: lung (MRC5, diploid, embryonic, uninfected or infected with cytomegalovirus)
pH optimum: 7.2-7.4
Thermal stability: 47 °C (10 min, 50% loss of activity)
Stability: freezing inactivates
Storage: 4°C, stable for up to 2 weeks

Hugo, E.R.; Byers, T.J. S-Adenosyl-L-methionine decarboxylase of Acanthamoeba castellanii (Neff): purification and properties (1993), Biochem. J., 295, 203-209.
Organisms: Acanthamoeba castellanii, Acanthamoeba castellanii NEFF
Protein: Neff strain [Acanthamoeba castellanii, Acanthamoeba castellanii NEFF]
Substrates and products: S-adenosyl-L-methionine -> (5-deoxy-5-adenosyl)(3-aminopropyl)methylsulfonium salt + CO2 [Acanthamoeba castellanii, Acanthamoeba castellanii NEFF]
Activators (+): putrescine (stimulation) [Acanthamoeba castellanii]; pyruvate (alpha-subunit contains an N-terminal pyruvoyl group) [Acanthamoeba castellanii]; spermidine (no effect) [Acanthamoeba castellanii]
Inhibitors (-): Berenil [Acanthamoeba castellanii]; Ethidium bromide [Acanthamoeba castellanii]; Hydroxystilbamidine [Acanthamoeba castellanii]; methylglyoxal bis(guanylhydrazone) [Acanthamoeba castellanii]; Pentamidine [Acanthamoeba castellanii]; Propamidine [Acanthamoeba castellanii]
KM: 0.03 mM for S-adenosyl-L-methionine (in presence of 2 mM putrescine) [Acanthamoeba castellanii]
Specific activity: 0.158 µmol/min/mg [Acanthamoeba castellanii]
Subunits: tetramer (2 * 32500, alpha, + 2 * 14600, beta, SDS-PAGE) [Acanthamoeba castellanii]
Molecular weight: 14600 Da (2 * 32500, alpha, + 2 * 14600, beta, SDS-PAGE) [Acanthamoeba castellanii]; 32500 Da (2 * 32500, alpha, + 2 * 14600, beta, SDS-PAGE) [Acanthamoeba castellanii]; 88000 Da (gel filtration) [Acanthamoeba castellanii]
pH optimum: 7.2-7.8 [Acanthamoeba castellanii]